Fascaplysin Induces Apoptosis and Ferroptosis, and Enhances Anti-PD-1 Immunotherapy in Non-Small Cell Lung Cancer (NSCLC) by Promoting PD-L1 Expression
Fascaplysin Induces Apoptosis and Ferroptosis, and Enhances Anti-PD-1 Immunotherapy in Non-Small Cell Lung Cancer (NSCLC) by Promoting PD-L1 Expression. Lianxiang Luo, et al. Int J Mol Sci. 2022 Nov;23(22):13774. PMC9699238, F8

The mechanism of fascaplysin inhibiting the growth of NSCLC in vitro and in vivo. In vitro, fascaplysin induced apoptosis by promoting the elevation of ROS. It induced ferroptosis by modulating the GPX4 signaling pathway and provoked ER stress. In vivo, fascaplysin improved the sensitivity of anti-PD-1 immunotherapy, which in turn inhibited tumor growth.

Text mining of the figure suggests these Homo sapiens genes: SLC7A11, ATF4, GPX4, BAX, BCL2
Text mining of the figure suggests these Mus musculus genes: Slc7a11, Atf4, Gpx4, Bax, Bcl2
